iBsu1103 (BioModels MODEL2408030002): Carbohydrates (part 1 of 2)
Organism: an unnamed organism
278 reactions and 220 genes.

- D Galactarate -> H2O_H2O + 5 Dehydro 4 deoxy D glucarate in the cytosol. D-galactarate hydro-lyase (EC 4.2.1.42), encoded by MUY_00262.
- H+_H + 5 Dehydro 4 deoxy D glucarate -> H2O_H2O + CO2_CO2 + 2,5 Dioxopentanoate in the cytosol. 5-Dehydro-4-deoxy-D-glucarate hydro-lyase (decarboxylating) (EC 4.2.1.41), encoded by MUY_00257.
- NAD+_C21H26N7O14P2 + CoA_C21H33N7O16P3S + 2 Methyl 3 oxopropanoate <-> NADH_C21H27N7O14P2 + CO2_CO2 + Propanoyl CoA in the cytosol. 2-Methyl-3-oxopropanoate:NAD+ oxidoreductase (CoA-propanoylating) (EC 1.2.1.27), encoded by MUY_04397.
- NAD+_C21H26N7O14P2 + CoA_C21H33N7O16P3S + 3 Oxopropanoate <-> NADH_C21H27N7O14P2 + CO2_CO2 + Acetyl CoA in the cytosol. 3-Oxopropanoate:NAD+ oxidoreductase (decarboxylating, (EC 1.2.1.18), encoded by MUY_04397.
- Acetyl CoA + Maltose_C12H22O11 -> CoA_C21H33N7O16P3S + Acetyl maltose in the cytosol. Acetyl-CoA:maltose O-acetyltransferase (EC 2.3.1.79), encoded by MUY_01363.
- ATP_C10H13N5O13P3 + CoA_C21H33N7O16P3S + Acetate_C2H3O2 -> Pyrophosphate_H2O7P2 + AMP_C10H13N5O7P + Acetyl CoA in the cytosol. Acetate:CoA ligase (AMP-forming) (EC 6.2.1.1), encoded by (MUY_03241) or (MUY_03261).
- Acetate_C2H3O2 + Butanoyl CoA <-> Acetyl CoA + Butanoic acid in the cytosol. Butanoyl-CoA:acetate CoA-transferase (EC 2.8.3.8), encoded by MUY_02356 and MUY_02357.
- H2O_H2O + Acetyl CoA + Oxaloacetate_C4H2O5 -> CoA_C21H33N7O16P3S + H+_H + Citrate_C6H5O7 in the cytosol. Citrate oxaloacetate-lyase ((pro-3S)-CH2COO- -> acetyl-CoA) (EC 2.3.3.1), encoded by (MUY_03206) or (MUY_01042).
- Citrate_C6H5O7 <-> Isocitrate_C6H5O7 in the cytosol. citrate hydro-lyase (EC 4.2.1.3), encoded by MUY_02076.
- NADP+_C21H26N7O17P3 + Isocitrate_C6H5O7 <-> NADPH_C21H27N7O17P3 + H+_H + Oxalosuccinate_C6H3O7 in the cytosol. Isocitrate:NADP+ oxidoreductase (decarboxylating) (EC 1.1.1.42), encoded by MUY_03205.
- ATP_C10H13N5O13P3 + Acetate_C2H3O2 + H+_H <-> ADP_C10H13N5O10P2 + Acetyl phosphate in the cytosol. ATP:acetate phosphotransferase (EC 2.7.2.1), encoded by MUY_03230.
- Orthophosphate_HO4P + Acetyl CoA + H+_H <-> CoA_C21H33N7O16P3S + Acetyl phosphate in the cytosol. Acetyl-CoA:orthophosphate acetyltransferase (EC 2.3.1.8), encoded by MUY_04136.
- H2O_H2O + Acetyl phosphate -> Orthophosphate_HO4P + Acetate_C2H3O2 + 2 H+_H in the cytosol. Acetyl phosphate phosphohydrolase (EC 3.6.1.7), encoded by MUY_00829.
- H2O_H2O + N Acetyl D glucosamine 6 phosphate <-> Acetate_C2H3O2 + D Glucosamine 6 phosphate in the cytosol. N-Acetyl-D-glucosamine-6-phosphate amidohydrolase (EC 3.5.1.25), encoded by MUY_04481.
- H2O_H2O + NAD+_C21H26N7O14P2 + Acetaldehyde_C2H4O <-> NADH_C21H27N7O14P2 + Acetate_C2H3O2 + 2 H+_H in the cytosol. Acetaldehyde:NAD+ oxidoreductase (EC 1.2.1.3), encoded by (MUY_00797) or (MUY_04150) or (MUY_02305).
- NAD+_C21H26N7O14P2 + (S) 3 Hydroxybutanoyl CoA <-> NADH_C21H27N7O14P2 + H+_H + Acetoacetyl CoA in the cytosol. (S)-3-Hydroxybutanoyl-CoA:NAD+ oxidoreductase (EC 1.1.1.35), encoded by MUY_03592.
- Succinyl CoA + Acetoacetate_C4H5O3 <-> Succinate_C4H4O4 + Acetoacetyl CoA in the cytosol. Succinyl-CoA:3-oxo-acid CoA-transferase (EC 2.8.3.5), no gene assigned.
- ATP_C10H13N5O13P3 + CoA_C21H33N7O16P3S + Succinate_C4H4O4 <-> ADP_C10H13N5O10P2 + Orthophosphate_HO4P + Succinyl CoA in the cytosol. Succinate:CoA ligase (ADP-forming) (EC 6.2.1.5), encoded by MUY_01840 and MUY_01841.
- ATP_C10H13N5O13P3 + D Xylulose <-> ADP_C10H13N5O10P2 + D Xylulose 5 phosphate in the cytosol. ATP:D-xylulose 5-phosphotransferase (EC 2.7.1.17), encoded by MUY_04192.
- ATP_C10H13N5O13P3 + Sedoheptulose 7 phosphate <-> ADP_C10H13N5O10P2 + D Sedoheptulose 1,7 bisphosphate in the cytosol. ATP:Sedoheptulose 7-phosphate 1-phosphotransferase (EC 2.7.1.11), encoded by MUY_03211.
- ATP_C10H13N5O13P3 + D Tagatose 6 phosphate <-> ADP_C10H13N5O10P2 + D Tagatose 1,6 bisphosphate + H+_H in the cytosol. ATP:D-tagatose-6-phosphate 1-phosphotransferase (EC 2.7.1.11), encoded by (MUY_03211) or (MUY_01659).
- ATP_C10H13N5O13P3 + D Fructose 1 phosphate <-> ADP_C10H13N5O10P2 + D Fructose 1,6 bisphosphate in the cytosol. ATP:D-fructose-1-phosphate 6-phosphotransferase (EC 2.7.1.56), encoded by MUY_01659.
- ADP_C10H13N5O10P2 + sn Glycerol 3 phosphate -> ATP_C10H13N5O13P3 + Glycerol_C3H8O3 in the cytosol. ATP:glycerol 3-phosphotransferase (EC 2.7.1.30), encoded by MUY_01026.
- ATP_C10H13N5O13P3 + H+_H + Lipoate_C8H13O2S2 <-> Pyrophosphate_H2O7P2 + Lipoyl AMP in the cytosol. ATP:lipoate adenylyltransferase (EC 2.7.7.63), encoded by MUY_02696.
- UTP_C9H12N2O15P3 + alpha D Galactose 1 phosphate <-> Pyrophosphate_H2O7P2 + UDP D galactose in the cytosol. UTP:alpha-D-hexose-1-phosphate uridylyltransferase (EC 2.7.7.10), encoded by MUY_04431.
- ATP_C10H13N5O13P3 + D Glucose 1 phosphate <-> Pyrophosphate_H2O7P2 + ADP glucose in the cytosol. ATP:alpha-D-glucose-1-phosphate adenyltransferase (EC 2.7.7.27), encoded by MUY_03382 and MUY_03383.
- UTP_C9H12N2O15P3 + D Glucose 1 phosphate + H+_H <-> Pyrophosphate_H2O7P2 + UDP glucose in the cytosol. UTP:alpha-D-glucose-1-phosphate uridylyltransferase (EC 2.7.7.9), encoded by MUY_03945.
- H2O_H2O + 2 NAD+_C21H26N7O14P2 + UDP glucose <-> 2 NADH_C21H27N7O14P2 + 3 H+_H + UDP glucuronate in the cytosol. UDPglucose:NAD+ oxidoreductase (EC 1.1.1.22), encoded by MUY_03935.
- NADH_C21H27N7O14P2 + H+_H + Crotonoyl CoA -> NAD+_C21H26N7O14P2 + Butanoyl CoA in the cytosol. Butanoyl-CoA:(acceptor) 2,3-oxidoreductase (EC 1.3.1.44), encoded by (MUY_04103) or (MUY_03590) or (MUY_00519).
- Orthophosphate_HO4P + H+_H + Butanoyl CoA <-> CoA_C21H33N7O16P3S + Butanoylphosphate_C4H8O5P in the cytosol. Butanoyl-CoA:orthophosphate butanoyltransferase (EC 2.3.1.19), encoded by MUY_02654.
- ATP_C10H13N5O13P3 + H+_H + Butanoic acid <-> ADP_C10H13N5O10P2 + Butanoylphosphate_C4H8O5P in the cytosol. ATP:butyrate 1-phosphotransferase (EC 2.7.2.7), encoded by MUY_02652.
- ATP_C10H13N5O13P3 + L Ribulose <-> ADP_C10H13N5O10P2 + L Ribulose 5 phosphate in the cytosol. ATP:L-ribulose 5-phosphotransferase (EC 2.7.1.16), encoded by MUY_03170.
- ATP_C10H13N5O13P3 + D Fructose <-> ADP_C10H13N5O10P2 + D fructose 6 phosphate in the cytosol. ATP:D-fructose 6-phosphotransferase (EC 2.7.1.1), encoded by MUY_03659.
- ATP_C10H13N5O13P3 + Pyruvate_C3H3O3 + HCO3 <-> ADP_C10H13N5O10P2 + Orthophosphate_HO4P + Oxaloacetate_C4H2O5 + H+_H in the cytosol. Pyruvate:carbon-dioxide ligase (ADP-forming) (EC 6.4.1.1), encoded by MUY_01710.
- ATP_C10H13N5O13P3 + D fructose 6 phosphate <-> ADP_C10H13N5O10P2 + D Fructose 1,6 bisphosphate + H+_H in the cytosol. ATP:D-fructose-6-phosphate 1-phosphotransferase (EC 2.7.1.11), encoded by MUY_03211.
- ATP_C10H13N5O13P3 + D Ribulose <-> ADP_C10H13N5O10P2 + D Ribulose 5 phosphate in the cytosol. ATP:D-ribulose 5-phosphotransferase (EC 2.7.1.16), encoded by MUY_03170.
- ATP_C10H13N5O13P3 + L Xylulose <-> ADP_C10H13N5O10P2 + L Xylulose 1 phosphate in the cytosol. ATP:L-rhamnulose 1-phosphotransferase (EC 2.7.1.5), encoded by MUY_03691.
- ATP_C10H13N5O13P3 + L Rhamnulose <-> ADP_C10H13N5O10P2 + L Rhamnulose 1 phosphate in the cytosol. ATP:L-rhamnulose 1-phosphotransferase (EC 2.7.1.5), encoded by MUY_03691.
- ADP glucose + glycogen(n 1) <-> ADP_C10H13N5O10P2 + Glycogen_C30H52O26 in the cytosol. glycogen synthase (ADPGlc) (EC 2.4.1.21), encoded by MUY_03381.
- ATP_C10H13N5O13P3 + H+_H + Propanoate_C3H5O2 <-> ADP_C10H13N5O10P2 + Propanoyl phosphate in the cytosol. ATP:acetate phosphotransferase (EC 2.7.2.1), encoded by MUY_03230.
- ATP_C10H13N5O13P3 + D Galactose <-> ADP_C10H13N5O10P2 + alpha D Galactose 1 phosphate in the cytosol. ATP:D-galactose 1-phosphotransferase (EC 2.7.1.6), encoded by MUY_04429.
- ADP_C10H13N5O10P2 + H+_H + Phosphoenolpyruvate_C3H3O6P <-> ATP_C10H13N5O13P3 + Pyruvate_C3H3O3 in the cytosol. ATP:pyruvate O2-phosphotransferase (EC 2.7.1.40), encoded by MUY_03210.
- ATP_C10H13N5O13P3 + D Ribose 5 phosphate <-> AMP_C10H13N5O7P + 5 Phospho alpha D ribose 1 diphosphate in the cytosol. ATP:D-ribose-5-phosphate pyrophosphotransferase (EC 2.7.6.1), encoded by MUY_00057.
- H2O_H2O [cytosol] + ATP_C10H13N5O13P3 [cytosol] + D Ribose [cytosol] -> ADP_C10H13N5O10P2 [cytosol] + Orthophosphate_HO4P [cytosol] + H+_H [cytosol] + D Ribose [extracellular]. D-ribose transport out via ABC system (EC 3.A.1.2.-), encoded by MUY_03977 and MUY_03978 and MUY_03979 and MUY_03980.
- ATP_C10H13N5O13P3 + D Ribose <-> ADP_C10H13N5O10P2 + D Ribose 5 phosphate in the cytosol. ATP:D-ribose 5-phosphotransferase (EC 2.7.1.15), encoded by MUY_03976.
- ATP_C10H13N5O13P3 + D Glycerate <-> ADP_C10H13N5O10P2 + 3 Phospho D glycerate in the cytosol. ATP:(R)-glycerate 3-phosphotransferase (EC 2.7.1.31), encoded by MUY_00015.
- 2 Phospho D glycerate <-> 3 Phospho D glycerate in the cytosol. 2-Phospho-D-glycerate 2,3-phosphomutase (EC 5.4.2.1), encoded by MUY_03796.
- ATP_C10H13N5O13P3 + 3 Phospho D glycerate <-> ADP_C10H13N5O10P2 + 3 Phospho D glyceroyl phosphate in the cytosol. ATP:3-phospho-D-glycerate 1-phosphotransferase (EC 2.7.2.3), encoded by MUY_03798.
- NAD+_C21H26N7O14P2 + Orthophosphate_HO4P + D Glyceraldehyde 3 phosphate <-> NADH_C21H27N7O14P2 + 3 Phospho D glyceroyl phosphate + H+_H in the cytosol. D-Glyceraldehyde-3-phosphate:NAD+ oxidoreductase(phosphorylating) (EC 1.2.1.12), encoded by MUY_03800.
- H2O_H2O + 3 Phospho D glyceroyl phosphate -> Orthophosphate_HO4P + 2 H+_H + 3 Phospho D glycerate in the cytosol. 3-Phospho-D-glyceroyl phosphate phosphohydrolase (EC 3.6.1.7), encoded by MUY_00829.
- Pyruvate_C3H3O3 + Thiamin diphosphate + H+_H -> CO2_CO2 + 2 (alpha Hydroxyethyl)thiamine diphosphate in the cytosol. pyruvate:thiamin diphosphate acetaldehydetransferase (EC 1.2.4.1), encoded by (MUY_01680 and MUY_01681) or (MUY_03101 and MUY_03102) or (MUY_03983).
- Lipoamide_C8H15NOS2 + 2 (alpha Hydroxyethyl)thiamine diphosphate <-> Thiamin diphosphate + S Acetyldihydrolipoamide in the cytosol. 2-(alpha-Hydroxyethyl)thiamine diphosphate:lipoamide (EC 1.2.4.1), encoded by MUY_01680 and MUY_01681.
- Acetyl CoA + Dihydrolipoamide_C8H17NOS2 <-> CoA_C21H33N7O16P3S + S Acetyldihydrolipoamide in the cytosol. acetyl-CoA:enzyme N6-(dihydrolipoyl)lysine S-acetyltransferase (EC 2.3.1.12), encoded by MUY_01682.
- NAD+_C21H26N7O14P2 + CoA_C21H33N7O16P3S + Propanal_C3H6O <-> NADH_C21H27N7O14P2 + H+_H + Propanoyl CoA in the cytosol. methylmalonate-semialdehyde dehydrogenase (propanol) (EC 1.2.1.27), encoded by MUY_04397.
- NAD+_C21H26N7O14P2 + (S) Malate <-> NADH_C21H27N7O14P2 + Oxaloacetate_C4H2O5 + H+_H in the cytosol. (S)-malate:NAD+ oxidoreductase (EC 1.1.1.37), encoded by (MUY_01178) or (MUY_03204).
- H2O_H2O + NAD+_C21H26N7O14P2 + Glyoxylate_C2HO3 <-> NADH_C21H27N7O14P2 + 2 H+_H + Oxalate_C2O4 in the cytosol. aldehyde dehydrogenase (glyoxylate, NAD), encoded by (MUY_02305) or (MUY_00797) or (MUY_04150).
- H+_H + Oxalate_C2O4 -> CO2_CO2 + Formate_CHO2 in the cytosol. Oxalate carboxy-lyase (EC 4.1.1.2), encoded by (MUY_03405) or (MUY_03710).
- H+_H + HCO3 <-> H2O_H2O + CO2_CO2 in the cytosol. Carbonic acid hydro-lyase (EC 4.2.1.1), encoded by (MUY_03364) or (MUY_03849).
- 2 H+_H + Carbamate_CH2NO2 <-> CO2_CO2 + NH3_H4N in the cytosol. carbamate hydro-lyase (EC 4.2.1.104), no gene assigned.
- H2O_H2O + NAD+_C21H26N7O14P2 + L Alanine <-> NADH_C21H27N7O14P2 + NH3_H4N + Pyruvate_C3H3O3 + H+_H in the cytosol. L-Alanine:NAD+ oxidoreductase (deaminating) (EC 1.4.1.1), encoded by MUY_03503.
- NAD+_C21H26N7O14P2 + D Mannitol 1 phosphate <-> NADH_C21H27N7O14P2 + H+_H + D fructose 6 phosphate in the cytosol. D-Mannitol-1-phosphate:NAD+ 5-oxidoreductase (EC 1.1.1.17), encoded by MUY_00484.
- D fructose 6 phosphate + D Glyceraldehyde 3 phosphate <-> D Xylulose 5 phosphate + D Erythrose 4 phosphate in the cytosol. D-Fructose 6-phosphate:D-glyceraldehyde-3-phosphate glycolaldehyde (EC 2.2.1.1), encoded by MUY_02065.
- D Sedoheptulose 1,7 bisphosphate <-> Glycerone phosphate + D Erythrose 4 phosphate in the cytosol. Sedoheptulose 1,7-bisphosphate D-glyceraldehyde-3-phosphate-lyase (EC 4.1.2.13), encoded by MUY_04095.
- D Fructose 1 phosphate <-> Glycerone phosphate + D Glyceraldehyde in the cytosol. D-Fructose 1-phosphate D-glyceraldehyde-3-phosphate-lyase (EC 4.1.2.13), encoded by MUY_04095.
- D Fructose 1,6 bisphosphate <-> Glycerone phosphate + D Glyceraldehyde 3 phosphate in the cytosol. D-Fructose-1,6-bisphosphate D-glyceraldehyde-3-phosphate-lyase (EC 4.1.2.13), encoded by MUY_04095.
- NAD+_C21H26N7O14P2 + sn Glycerol 3 phosphate <-> NADH_C21H27N7O14P2 + H+_H + Glycerone phosphate in the cytosol. sn-Glycerol-3-phosphate:NAD+ 2-oxidoreductase (EC 1.1.1.8), encoded by MUY_02488.
- Glycerone phosphate -> Orthophosphate_HO4P + H+_H + Methylglyoxal_C3H4O2 in the cytosol. Glycerone-phosphate phospho-lyase (EC 4.2.3.3), encoded by MUY_02451.
- NAD+_C21H26N7O14P2 + myo Inositol <-> NADH_C21H27N7O14P2 + H+_H + 2,4,6/3,5 Pentahydroxycyclohexa in the cytosol. myo-Inositol:NAD+ 2-oxidoreductase (EC 1.1.1.18), encoded by (MUY_04391) or (MUY_01233).
- 2,4,6/3,5 Pentahydroxycyclohexa -> H2O_H2O + 3,5/4 Trihydroxycyclohexa 1,2 dione in the cytosol. 2,4,6/3,5_Pentahydroxycyclohexa hydro_lyase (EC 4.2.1.44), encoded by MUY_04393.
- H2O_H2O + 3,5/4 Trihydroxycyclohexa 1,2 dione -> H+_H + 2 Deoxy 5 keto D gluconic acid in the cytosol. rxn03931 (EC 3.7.1.-), encoded by MUY_04394.
- ATP_C10H13N5O13P3 + 2 Deoxy 5 keto D gluconic acid <-> ADP_C10H13N5O10P2 + 6 Phospho 5 dehydro 2 deoxy D gluconate in the cytosol. ATP:5-dehydro-2-deoxy-D-gluconate 6-phosphotransferase (EC 2.7.1.92), encoded by MUY_04395 and MUY_04396.
- ATP_C10H13N5O13P3 + D Gluconic acid <-> ADP_C10H13N5O10P2 + 6 Phospho D gluconate in the cytosol. ATP:D-Gluconate 6-phosphotransferase (EC 2.7.1.12), encoded by MUY_04434.
- NADP+_C21H26N7O17P3 + 6 Phospho D gluconate -> NADPH_C21H27N7O17P3 + CO2_CO2 + D Ribulose 5 phosphate in the cytosol. 6-Phospho-D-gluconate:NADP+ 2-oxidoreductase (decarboxylating) (EC 1.1.1.44), encoded by (MUY_02634) or (MUY_04436).
- NADP+_C21H26N7O17P3 + Glycolate_C2H3O3 <-> NADPH_C21H27N7O17P3 + Glyoxylate_C2HO3 + H+_H in the cytosol. Glycolate:NADP+ oxidoreductase (EC 1.1.1.79), encoded by MUY_03850.
- NAD+_C21H26N7O14P2 + Glycolate_C2H3O3 <-> NADH_C21H27N7O14P2 + Glyoxylate_C2HO3 + H+_H in the cytosol. Glycolate:NAD+ oxidoreductase (EC 1.1.1.26), encoded by MUY_03850.
- L Alanine + Glyoxylate_C2HO3 <-> Pyruvate_C3H3O3 + Glycine_C2H5NO2 in the cytosol. L-Alanine:glyoxylate aminotransferase (EC 2.6.1.44), encoded by MUY_03556.
- H2O_H2O + NAD+_C21H26N7O14P2 + Aminoacetaldehyde_C2H6NO <-> NADH_C21H27N7O14P2 + Glycine_C2H5NO2 + 2 H+_H in the cytosol. aldehyde dehydrogenase (aminoacetaldehyde, NAD), encoded by (MUY_02305) or (MUY_00797) or (MUY_04150).
- ATP_C10H13N5O13P3 + Glycine_C2H5NO2 + L Glutamine <-> ADP_C10H13N5O10P2 + Orthophosphate_HO4P + H+_H + Gly Gln in the cytosol. L-amino acid ligase (gly-gln), no gene assigned.
- ATP_C10H13N5O13P3 + D Glucose <-> ADP_C10H13N5O10P2 + D Glucose 6 phosphate in the cytosol. ATP:D-glucose 6-phosphotransferase (EC 2.7.1.1), encoded by MUY_02733.
- ADP_C10H13N5O10P2 + 2 Deoxy D ribose 5 phosphate <-> ATP_C10H13N5O13P3 + Deoxyribose_C5H10O4 in the cytosol. Deoxyribokinase (EC 2.7.1.15), encoded by MUY_03976.
- ATP_C10H13N5O13P3 + Oxaloacetate_C4H2O5 -> ADP_C10H13N5O10P2 + CO2_CO2 + Phosphoenolpyruvate_C3H3O6P in the cytosol. ATP:oxaloacetate carboxy-lyase (transphosphorylating) (EC 4.1.1.49), encoded by MUY_03349.
- ATP_C10H13N5O13P3 + 2 Dehydro 3 deoxy D gluconate <-> ADP_C10H13N5O10P2 + 2 Dehydro 3 deoxy 6 phospho D gluconate + H+_H in the cytosol. ATP:2-dehydro-3-deoxy-D-gluconate 6-phosphotransferase (EC 2.7.1.45), encoded by MUY_03961.
- 2 Dehydro 3 deoxy 6 phospho D gluconate <-> Pyruvate_C3H3O3 + D Glyceraldehyde 3 phosphate in the cytosol. 2-dehydro-3-deoxy-D-gluconate-6-phosphate (EC 4.1.2.14), encoded by MUY_03960.
- D Glyceraldehyde 3 phosphate + Sedoheptulose 7 phosphate <-> D Ribose 5 phosphate + D Xylulose 5 phosphate in the cytosol. Sedoheptulose-7-phosphate:D-glyceraldehyde-3-phosphate (EC 2.2.1.1), encoded by MUY_02065.
- D Ribose 5 phosphate <-> D Ribulose 5 phosphate in the cytosol. D-Ribose-5-phosphate ketol-isomerase (EC 5.3.1.6), encoded by MUY_04072.
- Formaldehyde_CH2O + D Ribulose 5 phosphate <-> D arabino 3 Hexulose 6 phosphate in the cytosol. D-arabino-3-Hexulose 6-phosphate formaldehyde-lyase (EC 4.1.2.43), encoded by MUY_02936.
- D arabino 3 Hexulose 6 phosphate <-> D fructose 6 phosphate in the cytosol. rxn03644 (EC 5.3.1.27), encoded by MUY_02935.
- D fructose 6 phosphate -> D Glucose 6 phosphate in the cytosol. D-Glucose-6-phosphate ketol-isomerase (EC 5.3.1.9), encoded by MUY_03443.
- NADP+_C21H26N7O17P3 + D Glucose 6 phosphate <-> NADPH_C21H27N7O17P3 + H+_H + D Glucono 1,5 lactone 6 phosphate in the cytosol. D-Glucose-6-phosphate:NADP+ 1-oxoreductase (EC 1.1.1.49), encoded by MUY_02623.
- H2O_H2O + D Glucono 1,5 lactone 6 phosphate <-> H+_H + 6 Phospho D gluconate in the cytosol. 6-Phospho-D-glucono-1,5-lactone lactonohydrolase (EC 3.1.1.31), encoded by MUY_04292.
- 6 Phospho D gluconate -> 2 Dehydro 3 deoxy 6 phospho D gluconate + H2O_H2O in the cytosol. 6 phosphogluconate dehydratase (EC 4.2.1.12), no gene assigned.
- 2 Dehydro 3 deoxy 6 phospho D gluconate -> Pyruvate_C3H3O3 + D Glyceraldehyde 3 phosphate in the cytosol. 2_dehydro_3_deoxy_D_gluconate_6_phosphate D_glyceraldehyde_3_phosphate_lyase (pyruvate_forming) (EC 4.1.2.14), encoded by MUY_04217.
- 2 Deoxy D ribose 5 phosphate <-> Acetaldehyde_C2H4O + D Glyceraldehyde 3 phosphate in the cytosol. 2-Deoxy-D-ribose-5-phosphate acetaldehyde-lyase (EC 4.1.2.4), encoded by MUY_04375.
- NAD+_C21H26N7O14P2 + Ethanol_C2H6O <-> NADH_C21H27N7O14P2 + H+_H + Acetaldehyde_C2H4O in the cytosol. Ethanol:NAD+ oxidoreductase (EC 1.1.1.1), encoded by (MUY_02132) or (MUY_01023).
- NADH_C21H27N7O14P2 + Acetyl CoA + H+_H + Acetaldehyde_C2H4O -> NAD+_C21H26N7O14P2 + CoA_C21H33N7O16P3S + Acetoin_C4H8O2 in the cytosol. Acetoin dehydrogenase (EC 2.3.1.190), encoded by MUY_00893 and MUY_00894 and MUY_00895 and MUY_00896.
- NAD+_C21H26N7O14P2 + Acetoin_C4H8O2 -> Diacetyl_C4H6O2 + NADH_C21H27N7O14P2 + H+_H in the cytosol. (R)_acetoin:NAD+ oxidoreductase (EC 1.1.1.303), encoded by MUY_02100.
- H2O_H2O + NAD+_C21H26N7O14P2 + Imidazole 4 acetaldehyde <-> NADH_C21H27N7O14P2 + 2 H+_H + Imidazole 4 acetate in the cytosol. Imidazole acetaldehyde:NAD+ oxidoreductase (EC 1.2.1.3), encoded by (MUY_00797) or (MUY_04150) or (MUY_02305).
- Oxygen_O2 + Orthophosphate_HO4P + Pyruvate_C3H3O3 + 2 H+_H -> CO2_CO2 + H2O2_H2O2 + Acetyl phosphate in the cytosol. Pyruvate:oxygen 2-oxidoreductase (phosphorylating) (EC 1.2.3.3), encoded by MUY_00501.
- 2 H2O2_H2O2 -> 2 H2O_H2O + Oxygen_O2 in the cytosol. hydrogen-peroxide:hydrogen-peroxide oxidoreductase (EC 1.11.1.6), encoded by (MUY_04260) or (MUY_04342) or (MUY_04262).
- H2O_H2O + Chitobiose_C16H28N2O11 <-> 2 N Acetyl D glucosamine in the cytosol. Hexosaminidase (EC 3.2.1.52), encoded by MUY_00173.
- N Acetyl D glucosamine <-> N Acetyl D mannosamine in the cytosol. N-Acyl-D-glucosamine 2-epimerase (EC 5.1.3.8), no gene assigned.
- N Acetylneuraminate <-> Pyruvate_C3H3O3 + N Acetyl D mannosamine in the cytosol. N-Acetylneuraminate pyruvate-lyase (EC 4.1.3.3), no gene assigned.
- (2S,3R) 3 Hydroxybutane 1,2,3 tricarboxylate <-> Pyruvate_C3H3O3 + Succinate_C4H4O4 in the cytosol. (2S,3R)-3-Hydroxybutane-1,2,3-tricarboxylate pyruvate-lyase (EC 4.1.3.30), encoded by MUY_04245.
- Phosphoenolpyruvate_C3H3O6P [cytosol] + N Acetyl D glucosamine [extracellular] <-> Pyruvate_C3H3O3 [cytosol] + N Acetyl D glucosamine 6 phosphate [cytosol]. N-Acetyl-D-glucosamine transport via PEP:Pyr PTS, encoded by MUY_01605 and MUY_01606 and MUY_04485.
- ATP_C10H13N5O13P3 + N Acetyl D glucosamine <-> ADP_C10H13N5O10P2 + N Acetyl D glucosamine 6 phosphate + H+_H in the cytosol. ATP:N-acetyl-D-glucosamine 6-phosphotransferase (EC 2.7.1.59), no gene assigned.
- ATP_C10H13N5O13P3 + Choline_C5H14NO <-> ADP_C10H13N5O10P2 + Choline phosphate in the cytosol. ATP:choline phosphotransferase (EC 2.7.1.32), no gene assigned.
- H2O_H2O + NAD+_C21H26N7O14P2 + (S) Lactaldehyde <-> NADH_C21H27N7O14P2 + 2 H+_H + (S) Lactate in the cytosol. (S)-lactaldehyde:NAD+ oxidoreductase (EC 1.2.1.22), encoded by MUY_03694.
- H+_H + (R,R) Tartaric acid -> CO2_CO2 + D Glycerate in the cytosol. (R,R)-Tartrate carboxy-lyase (EC 4.1.1.73), encoded by MUY_03897.
- NADP+_C21H26N7O17P3 + D Glycerate <-> NADPH_C21H27N7O17P3 + H+_H + 2 Hydroxy 3 oxopropanoate in the cytosol. (R)-Glycerate:NADP+ oxidoreductase (EC 1.1.1.60), encoded by MUY_01612.
- NAD+_C21H26N7O14P2 + D Glycerate <-> NADH_C21H27N7O14P2 + H+_H + 2 Hydroxy 3 oxopropanoate in the cytosol. (R)-Glycerate:NAD+ oxidoreductase (EC 1.1.1.60), encoded by MUY_01612.
- NAD+_C21H26N7O14P2 + (3S) 3 Hydroxyadipyl CoA <-> NADH_C21H27N7O14P2 + H+_H + 3 Oxoadipyl CoA in the cytosol. (S)-3-hydroxyacyl-CoA:NAD+ oxidoreductase (EC 1.1.1.35), encoded by MUY_03592.
- NAD+_C21H26N7O14P2 + (S) 3 Hydroxydodecanoyl CoA <-> NADH_C21H27N7O14P2 + H+_H + 3 Oxododecanoyl CoA in the cytosol. (S)-3-Hydroxydodecanoyl-CoA:NAD+ oxidoreductase (EC 1.1.1.35), encoded by MUY_03592.
- NAD+_C21H26N7O14P2 + (R,R) Tartaric acid <-> NADH_C21H27N7O14P2 + H+_H + 2 Hydroxy 3 oxosuccinate in the cytosol. tartrate dehydrogenase (EC 1.1.1.93), encoded by MUY_03897.
- NAD+_C21H26N7O14P2 + meso Tartaric acid <-> NADH_C21H27N7O14P2 + H+_H + 2 Hydroxy 3 oxosuccinate in the cytosol. meso-Tartaric acid:NAD+ oxidoreductase (EC 1.1.1.93), encoded by MUY_03897.
- H+_H + 2 Acetolactate -> CO2_CO2 + Acetoin_C4H8O2 in the cytosol. 2-Acetolactate carboxy-lyase (EC 4.1.1.5), encoded by MUY_03982.
- NAD+_C21H26N7O14P2 + (R,R) Butane 2,3 diol <-> NADH_C21H27N7O14P2 + H+_H + Acetoin_C4H8O2 in the cytosol. (R,R)-Butane-2,3-diol:NAD+ oxidoreductase (EC 1.1.1.4), encoded by MUY_02100.
- NADH_C21H27N7O14P2 + H+_H + Menaqui 7 -> NAD+_C21H26N7O14P2 + mql7_C46H66O2 in the cytosol. NADH dehydrogenase (Menaqui 7  cpd00418 proton) (EC 1.6.5.3), encoded by (MUY_02171) or (MUY_03513) or (MUY_03524).
- NAD+_C21H26N7O14P2 + (R) Malate -> NADH_C21H27N7O14P2 + CO2_CO2 + Pyruvate_C3H3O3 in the cytosol. (R)-Malate:NAD+ oxidoreductase (decarboxylating) (EC 1.1.1.83), encoded by MUY_03897.
- NADH_C21H27N7O14P2 + H+_H + Butanal_C4H8O <-> NAD+_C21H26N7O14P2 + 1 Butanol in the cytosol. isocitrate dehydrogenase (NADP+) (EC 1.1.1.-), encoded by (MUY_03446) or (MUY_00803) or (MUY_01419) or (MUY_01422) or (MUY_03703).
- NAD+_C21H26N7O14P2 + (S) Malate -> NADH_C21H27N7O14P2 + CO2_CO2 + Pyruvate_C3H3O3 in the cytosol. (S)-Malate:NADP+ oxidoreductase(oxaloacetate-decarboxylating) (EC 1.1.1.38), encoded by (MUY_04287) or (MUY_03283) or (MUY_04088).
- NAD+_C21H26N7O14P2 + D Mannonate <-> NADH_C21H27N7O14P2 + H+_H + D Fructuronate in the cytosol. D-Mannonate:NAD+ 5-oxidoreductase (EC 1.1.1.57), encoded by MUY_01421.
- D Glucuronate <-> D Fructuronate in the cytosol. D-Glucuronate ketol-isomerase (EC 5.3.1.12), encoded by MUY_03646.
- Orthophosphate_HO4P + H+_H + Glycogen_C30H52O26 <-> D Glucose 1 phosphate + glycogen(n 1) in the cytosol. cpd00155 phosphorylase (EC 2.4.1.1), encoded by MUY_03380.
- Orthophosphate_HO4P + H+_H + alpha,alpha Trehalose <-> D Glucose + beta D Glucose 1 phosphate in the cytosol. alpha,alpha-Trehalose:orthophosphate beta-D-glucosyltransferase (EC 2.4.1.64), encoded by MUY_00706.
- beta D Glucose 1 phosphate <-> beta D Glucose 6 phosphate in the cytosol. beta-D-Glucose 1-phosphate 1,6-phosphomutase (EC 5.4.2.6), encoded by MUY_00708.
- H2O_H2O + Arbutin 6 phosphate <-> p Benzenediol + beta D Glucose 6 phosphate in the cytosol. Arbutin 6-phosphate glucohydrolase (EC 3.2.1.86), encoded by (MUY_04235) or (MUY_04360).
- H2O_H2O + Salicin 6 phosphate <-> beta D Glucose 6 phosphate + Salicyl alcohol in the cytosol. Salicin 6-phosphate glucohydrolase (EC 3.2.1.86), encoded by (MUY_04235) or (MUY_04360).
- H2O_H2O + Salicin 6 phosphate <-> D Glucose 6 phosphate + Salicyl alcohol in the cytosol. Salicin 6-phosphate glucohydrolase (EC 3.2.1.86), encoded by MUY_04360.
- H2O_H2O + Maltose 6' phosphate <-> D Glucose + D Glucose 6 phosphate in the cytosol. Maltose-6'-phosphate 6-phosphoglucohydrolase (EC 3.2.1.122), encoded by MUY_00899.
- H2O_H2O + Sucrose 6 phosphate <-> D Glucose 6 phosphate + D Fructose in the cytosol. Sucrose 6-phosphate fructohydrolase (EC 3.2.1.26), encoded by MUY_04155.
- H2O_H2O + Raffinose_C18H32O16 <-> D Fructose + Melibiose_C12H22O11 in the cytosol. Raffinose fructohydrolase (EC 3.2.1.26), encoded by MUY_04155.
- D Fructose -> D Glucose in the cytosol. xylose isomerase (EC 5.3.1.5), encoded by MUY_04193.